A lipid-related gene of Mus musculus (LIPID MAPS Proteome Database).

GO component: extracellular space (IEA)
Domains: Allergen_Fel_d_1_chain2; Secretoglobin

The entry described above is Scgb2b20, secretoglobin, family 2B, member 20 (Mus musculus).